Pathway: L-histidine biosynthesis
Organism: Salmonella paratyphi A (strain ATCC 9150 / SARB42)

Class: Amino-acid biosynthesis

Sub-pathway: L-histidine from 5-phospho-alpha-D-ribose 1-diphosphate
Step 1 of 9: ATP phosphoribosyltransferase, gene hisG (SPA0800), UniProt Q5PDP2, EC 2.4.2.17
  1-(5-phospho-beta-D-ribosyl)-ATP + diphosphate = 5-phospho-alpha-D-ribose 1-diphosphate + ATP [RHEA:18473]
  Cofactors: Mg(2+)
  Regulation: Feedback inhibited by histidine.
  Location: Cytoplasm
  Evidence for the pathway: by sequence model
Step 4 of 9: 1-(5-phosphoribosyl)-5-[(5-phosphoribosylamino)methylideneamino] imidazole-4-carboxamide isomerase, gene hisA (SPA0795), UniProt Q5PDP7, EC 5.3.1.16
  1-(5-phospho-beta-D-ribosyl)-5-[(5-phospho-beta-D-ribosylamino)methylideneamino]imidazole-4-carboxamide = 5-[(5-phospho-1-deoxy-D-ribulos-1-ylimino)methylamino]-1-(5-phospho-beta-D-ribosyl)imidazole-4-carboxamide [RHEA:15469]
  Location: Cytoplasm
  Evidence for the pathway: by sequence model
Step 5 of 9: Imidazole glycerol phosphate synthase subunit HisF, gene hisF (SPA0794), UniProt Q5PDN6, EC 4.3.2.10
  5-[(5-phospho-1-deoxy-D-ribulos-1-ylimino)methylamino]-1-(5-phospho-beta-D-ribosyl)imidazole-4-carboxamide + L-glutamine = D-erythro-1-(imidazol-4-yl)glycerol 3-phosphate + 5-amino-1-(5-phospho-beta-D-ribosyl)imidazole-4-carboxamide + L-glutamate + H(+) [RHEA:24793]
  Location: Cytoplasm
  Evidence for the pathway: by sequence model
Step 5 of 9: Imidazole glycerol phosphate synthase subunit HisH, gene hisH (SPA0796), UniProt Q5PDP6, EC 4.3.2.10, 3.5.1.2
  5-[(5-phospho-1-deoxy-D-ribulos-1-ylimino)methylamino]-1-(5-phospho-beta-D-ribosyl)imidazole-4-carboxamide + L-glutamine = D-erythro-1-(imidazol-4-yl)glycerol 3-phosphate + 5-amino-1-(5-phospho-beta-D-ribosyl)imidazole-4-carboxamide + L-glutamate + H(+) [RHEA:24793]
  L-glutamine + H2O = L-glutamate + NH4(+) [RHEA:15889]
  Location: Cytoplasm
  Evidence for the pathway: by sequence model
Step 6 of 9: Histidine biosynthesis bifunctional protein HisB, gene hisB (SPA0797), UniProt Q5PDP5, EC 3.1.3.15, 4.2.1.19
  D-erythro-1-(imidazol-4-yl)glycerol 3-phosphate = 3-(imidazol-4-yl)-2-oxopropyl phosphate + H2O [RHEA:11040]
  L-histidinol phosphate + H2O = L-histidinol + phosphate [RHEA:14465]
  Cofactors: Mg(2+), Zn(2+)
  Location: Cytoplasm
  Evidence for the pathway: by sequence model
Step 7 of 9: Histidinol-phosphate aminotransferase, gene hisC (SPA0798), UniProt Q5PDP4, EC 2.6.1.9
  L-histidinol phosphate + 2-oxoglutarate = 3-(imidazol-4-yl)-2-oxopropyl phosphate + L-glutamate [RHEA:23744]
  Cofactors: pyridoxal 5'-phosphate
  Evidence for the pathway: by sequence model
Step 8 of 9: Histidine biosynthesis bifunctional protein HisB, gene hisB (SPA0797), UniProt Q5PDP5, EC 3.1.3.15, 4.2.1.19
  D-erythro-1-(imidazol-4-yl)glycerol 3-phosphate = 3-(imidazol-4-yl)-2-oxopropyl phosphate + H2O [RHEA:11040]
  L-histidinol phosphate + H2O = L-histidinol + phosphate [RHEA:14465]
  Cofactors: Mg(2+), Zn(2+)
  Location: Cytoplasm
  Evidence for the pathway: by sequence model
Step 9 of 9: Histidinol dehydrogenase, gene hisD (SPA0799), UniProt Q5PDP3, EC 1.1.1.23
  L-histidinol + 2 NAD(+) + H2O = L-histidine + 2 NADH + 3 H(+) [RHEA:20641]
  Cofactors: Zn(2+)
  Evidence for the pathway: by sequence model
